MNXR206400: reaction in the MetaNetX namespace

Reaction: (9E)-tetradecenoic acid + 1-(7Z)-tetradecenoyl-sn-glycero-3-phosphoethanolamine zwitterion = 1,2-di-(7Z-tetradecenoyl)-sn-glycero-3-phosphoethanolamine zwitterion + H2O
Mass and charge balanced.

The same reaction in each source database:
- VMH PLIPA2E141: Water + phosphatidylethanolamine (ditetradec-7-enoyl, n-C14:1) => h + tetradecenoate (n-C14:1) + 1-Acyl-sn-glycero-3-phosphoethanolamine (n-C14:1)
